Caption: Inset: Network generated by pathway studio software showing interaction between transport regulatory components. Manual integrated network showing interaction and interconnections between signaling related components (orange box, black star). CHX20 (K+/N+ antiporter), SKD (Vacuolar sorting protein), NRT (Nitrate transporter), ATGCN (ABC transporter family protein), SUC 2 (Sugar transporter).
Paper: Transcriptomic dissection reveals wide spread differential expression in chickpea during early time points of Fusarium oxysporum f. sp. ciceri Race 1 attack. Sumanti Gupta, et al. PLoS One. 2017;12(5):e0178164. PMC5460890, F12
Pathway figure: Transcriptomic dissection reveals wide spread differential expression in chickpea during early time points of Fusarium oxysporum f. sp. ciceri Race 1 attack
